A KEGG ortholog group

## Pathways
* Exopolysaccharide biosynthesis (map00543)

## Functional classification
* KEGG Orthology (KO) > Brite Hierarchies > Protein families: metabolism > Glycosyltransferases
* Glycosyltransferases > Others > Other glycosyltransferases

This ortholog is amylovoran biosynthesis glycosyltransferase AmsE.
KEGG ortholog K16702
Symbol: amsE
EC: 2.4.-.-

## Cross-references
* COG: COG0463
* CAZy: GT2

## References
* Bugert P and Geider K. Molecular analysis of the ams operon required for exopolysaccharide synthesis of Erwinia amylovora. Mol Microbiol 15:917-33 (1995) PMID:7596293
